EC 5.3.99.5: thromboxane-A synthase (BRENDA) (part 3 of 3)
Reaction: (5Z,13E)-(15S)-9alpha,11alpha-epidioxy-15-hydroxyprosta-5,13-dienoate = (5Z,13E)-(15S)-9alpha,11alpha-epoxy-15-hydroxythromboxa-5,13-dienoate

Protein in Sus scrofa: studied in [Shen 1986a, Shen 1986b, Hall 1981, Haurand 1992]
Substrates and products in Sus scrofa: Prostaglandin H2 -> thromboxane B2 + 12(L)-hydroxy-5,8,10-heptadecatrienoic acid (i.e. PGH2) [Shen 1986a, Hall 1981, Haurand 1992]; 15-hydroxy-9alpha,11alpha-peroxiprosta-5,13-dienoic acid -> ? [Shen 1986b]; Prostaglandin H2 -> thromboxane B2 + 12(L)-hydroxy-5,8,10-heptadecatrienoic acid (i.e. PGH2; product: the ratio of 12-hydroxy-5,8,10-heptadecatrienoic acid to thromboxane B2 varries from 1.6 to 2.1 depending on the reaction conditions) [Shen 1986b]
Cofactors in Sus scrofa: heme (hemoprotein) [Shen 1986b]; cytochrome P450 [Haurand 1992]
Inhibitors (-) in Sus scrofa: (E)-3-[4-(1-Imidazolylmethyl)phenyl]-2-propenoate (reversible) [Shen 1986b]; 15-hydroperoxyeicosatetraenoic acid [Shen 1986b]; 15-Hydroxy-11alpha,9alpha-(epoxymethano)-prosta-5,13-dienoic acid (reversible) [Shen 1986b]; 15-Hydroxy-9alpha,11alpha-peroxidoprosta-5,13-dienoic acid (irreversible inactivation during catalysis, protection by (E)-3-[4-(1-imidazolylmethyl)phenyl]-2-propenoate and 15-hydroxy-11alpha,9alpha-(epoxymethano)-prosta-5,13-dienoic acid) [Shen 1986b]; Cu2+ (1 mM, complete inhibition) [Shen 1986b]; Zn2+ (1 mM, 50% inhibition) [Shen 1986b]; imidazole [Hall 1981]
Ki in Sus scrofa: 1 mM for Zn2+ [Shen 1986b]
KM in Sus scrofa: 0.012 mM for 15-hydroxy-9alpha,11alpha-peroxiprosta-5,13-dienoic acid [Shen 1986b]
Specific activity in Sus scrofa: application of monoclonal antibodies to develop a tandem immunoradiometric assay [Shen 1986a]; 0.231 µmol/min/mg [Shen 1986b]; 0.00515 µmol/min/mg [Hall 1981]
Localisation in Sus scrofa: microsome [Shen 1986a, Hall 1981, Haurand 1992]
Source tissue in Sus scrofa: colon [Shen 1986a]; duodenum (low activity) [Shen 1986a]; kidney [Shen 1986a]; lung [Shen 1986a, Shen 1986b, Hall 1981, Haurand 1992]; platelet [Shen 1986a, Haurand 1992]; stomach (low activity) [Shen 1986a]
Subunits in Sus scrofa: x * 53000, SDS-PAGE [Shen 1986a]
Molecular weight in Sus scrofa: 53000 Da (x * 53000, SDS-PAGE) [Shen 1986a]
pH optimum in Sus scrofa: 7.5 [Shen 1986a]
Temperature optimum in Sus scrofa: 30 °C [Shen 1986b]
Thermal stability in Sus scrofa: 52 °C (5 min, 50% loss of activity) [Hall 1981]
Purification in Sus scrofa: partial [Shen 1986a]; immunoaffinity purification [Shen 1986b]
Application in Sus scrofa: analysis (application of monoclonal antibodies to develop a tandem immunoradiometric assay) [Shen 1986a]

Protein in Mus musculus: studied in [Murakami 2006, Wang 2008, Cyrus 2010, Wright 2009, Gabrielsen 2010]
Natural substrates and products in Mus musculus: prostaglandin H2 -> thromboxane A2 [Gabrielsen 2010]
Substrates and products in Mus musculus: prostaglandin H2 -> thromboxane A2 [Cyrus 2010]; prostaglandin H2 -> thromboxane B2 + 12(S)-hydroxy-5,8,10-heptadecatrienoic acid [Wright 2009]
Inhibitors (-) in Mus musculus: ([5-[2-([[(1E)-phenyl(pyridin-3-yl)methylidene]amino]oxy)ethyl]-7,8-dihydronaphthalen-1-yl]oxy)acetic acid (i.e. ONO-1301, in addition to inhibitory activity, application of ONO-1301 significantly attenuates the development of pulmonary fibrosis and improves survival after treatment with bleomycin) [Murakami 2006]; furegrelate (inhibition of thromboxane-A synthase, induces a concentration-dependent increase in cAMP-induced steroidogenic acute regulatory protein StAR concomitantly with a significant increase in steroid hormone production) [Wang 2008]; furegrelate [Gabrielsen 2010]
Expression in Mus musculus: up-regulated (after 8 and 16 weeks on the fat diet, aortic arches from low-density lipoprotein receptor deficient mice show a significant increase in TXAS mRNA level when compared with control) [Cyrus 2010]; 4 weeks of streptozotocin-induced diabetes do not increase the retinal levels of TxS [Wright 2009]; inhibition of platelet TXA2 generation (acetylsalicylic acid), lowering of cholesterol (statins), inhibition of platelet aggregation (clopidogrel), or promoting vasodilatation (dipyridamole) has no effect on TXAS mRNA expression levels [Gabrielsen 2010]; up-regulated (TXAS mRNA expression is increased within the vascular wall in mouse models of atherosclerosis with advanced lesions) [Gabrielsen 2010]
Source tissue in Mus musculus: MA-10 cell (mouse leydig cells) [Wang 2008]; aorta (atherosclerotic aorta) [Cyrus 2010]; retina (the higher staining intensities are in the ganglion cell and inner plexiform layers and in the outer plexiform layer, with more staining in the inner nuclear layer than in the outer nuclear layer) [Wright 2009]; aorta (TXAS is expressed in the atherosclerotic lesion, associated with increased inflammatory cells, in particular M2 polarized macrophages) [Gabrielsen 2010]
Variants in Mus musculus: treatment with enzyme-specific RNAi results in increased levels of steroidogenic acute regulatory protein StAR and steroidogenesis. Inhibition of enzyme activity reduces the levels of StaR transcriptional repressor DAX-1 [Wang 2008]
Application in Mus musculus: medicine (in addition to inhibitory activity, application of ONO-1301, i.e. ([5-[2-([[(1E)-phenyl(pyridin-3-yl)methylidene]amino]oxy)ethyl]-7,8-dihydronaphthalen-1-yl]oxy)acetic acid, significantly attenuates the development of pulmonary fibrosis and improves survival after treatment with bleomycin) [Murakami 2006]
Names used in Mus musculus: TXAS [Cyrus 2010, Gabrielsen 2010]; thromboxane synthase [Wright 2009, Gabrielsen 2010]; TXS [Wright 2009]

Protein in Bos taurus: studied in [Yashimoto 1982, Wlodawer 1978, Yoshimoto 1977, Sone 1996, Hall 1988, Jones 1990]
Substrates and products in Bos taurus: prostaglandin H1 -> 12(L)-hydroxy-8,10-heptadecadienoic acid + thromboxane B1 (activity is equal to that with prostaglandin H2; product: thromboxane B1 is scarcely detectable, the major product is 12(L)-hydroxy-8,10-heptadecadienoic acid) [Yashimoto 1982]; Prostaglandin H2 -> thromboxane B2 + 12(L)-hydroxy-5,8,10-heptadecatrienoic acid (i.e. PGH2) [Yashimoto 1982, Wlodawer 1978, Yoshimoto 1977, Sone 1996, Hall 1988, Jones 1990]; prostaglandin H1 -> 12(L)-hydroxy-8,10-heptadecadienoic acid + thromboxane B1 (product: thromboxane B1 is scarcely detectable, the major product is 12(L)-hydroxy-8,10-heptadecadienoic acid) [Wlodawer 1978]; prostaglandin H1 -> 12(L)-hydroxy-8,10-heptadecadienoic acid + thromboxane B1 [Jones 1990]
Inhibitors (-) in Bos taurus: 5Z-6[(2S,4R)-4-(4-Chlorophenylsulfonylamino)-1-(3-pyridylmethyl)-2-pyrrolidinyl]-5-hexenoic acid (causes marked improvement in the PGI2/TXA2 ratio in diabetic retinopathy by inhibition of thromboxane synthase) [Sone 1996]; 1-Benzylimidazole [Hall 1988]
KM in Bos taurus: 0.002 mM for prostaglandin H2 (immobilized enzyme) [Hall 1988]; 0.0053 mM for prostaglandin H2 (soluble enzyme) [Hall 1988]
Localisation in Bos taurus: microsome [Wlodawer 1978, Yoshimoto 1977, Jones 1990]
Source tissue in Bos taurus: platelet [Yashimoto 1982, Yoshimoto 1977, Jones 1990]; lung [Wlodawer 1978, Hall 1988]
Storage in Bos taurus: -70°C, stable for several months [Yashimoto 1982]
Purification in Bos taurus: partial [Yashimoto 1982, Wlodawer 1978]
Application in Bos taurus: analysis (immobilized enzyme is sufficiently stable to be used as a model for studying the properties of the enzyme) [Hall 1988]

Protein in Oryctolagus cuniculus: studied in [Kamiya 1995, Lee 2010, Son 2014]
Natural substrates and products in Oryctolagus cuniculus: prostaglandin H2 -> thromboxane A2 [Son 2014]
Substrates and products in Oryctolagus cuniculus: Prostaglandin H2 -> thromboxane B2 + 12(L)-hydroxy-5,8,10-heptadecatrienoic acid (i.e. PGH2) [Kamiya 1995]
Inhibitors (-) in Oryctolagus cuniculus: 1-[3-(4-Benzylhydryl-1-piperazinyl)propyl]-3-(1H-imidazol-1-ylmethyl)-1H-indole-6-carboxylic acid (strong thromboxane synthetase inhibition and H1-blocking activity) [Kamiya 1995]; N-Substituted 3-(1H-imidazol-1-ylmethyl)indole carboxylic acid derivatives [Kamiya 1995]; paclitaxel (45% inhibition at 0.1 mM) [Lee 2010]; imidazole [Son 2014]; piperine (significant inhibition at 0.3 mM) [Son 2014]
Source tissue in Oryctolagus cuniculus: platelet [Kamiya 1995]; blood platelet [Son 2014]
Application in Oryctolagus cuniculus: pharmacology (the thromboxane A2 synthetase inhibitor 1-[3-(4-benzylhydryl-1-piperazinyl)propyl]-3-(1H-imidazol-1-ylmethyl)-1H-indole-6-carboxylic acid is a candidate anti-asthmatic drug) [Kamiya 1995]
Names used in Oryctolagus cuniculus: thromboxane A2 synthase [Lee 2010, Son 2014]; TXA2 synthase [Lee 2010, Son 2014]

Protein in Rattus norvegicus: studied in [Lee 1995, Wright 2009]
Substrates and products in Rattus norvegicus: Prostaglandin H2 -> thromboxane B2 + 12(L)-hydroxy-5,8,10-heptadecatrienoic acid (i.e. PGH2) [Lee 1995]; prostaglandin H2 -> thromboxane B2 + 12(S)-hydroxy-5,8,10-heptadecatrienoic acid [Wright 2009]
Expression in Rattus norvegicus: 4 weeks of streptozotocin-induced diabetes do not increase the retinal levels of TxS [Wright 2009]
Source tissue in Rattus norvegicus: retina (the higher staining intensities are in the ganglion cell and inner plexiform layers and in the outer plexiform layer, with more staining in the inner nuclear layer than in the outer nuclear layer) [Wright 2009]
Names used in Rattus norvegicus: thromboxane synthase [Wright 2009]; TXS [Wright 2009]

Protein in Aloe vera: studied in [Yagi 2003]
Natural substrates and products in Aloe vera: (5Z,13E)-(15S)-9alpha,11alpha-epidioxy-15-hydroxyprosta-5,13-dienoate -> (5Z,13E)-(15S)-9alpha,11alpha-epoxy-15-hydroxythromboxa-5,13-dienoate (product: i.e. TXA2) [Yagi 2003]
Substrates and products in Aloe vera: (5Z,13E)-(15S)-9alpha,11alpha-epidioxy-15-hydroxyprosta-5,13-dienoate -> (5Z,13E)-(15S)-9a,11a-epoxy-15-hydroxythromboxa-5,13-dienoate (product: i.e. TXA2) [Yagi 2003]
Inhibitors (-) in Aloe vera: radical scavenging glycoprotein [Yagi 2003]

Protein in Mammalia: studied in [Albuquerque 1995]
Substrates and products in Mammalia: Prostaglandin H2 -> thromboxane B2 + 12(L)-hydroxy-5,8,10-heptadecatrienoic acid (i.e. PGH2) [Albuquerque 1995]
Inhibitors (-) in Mammalia: design of new potential dual blocker which inhibits thromboxane synthase and antagonizes thromboxane A2 receptor [Albuquerque 1995]

Protein in Canis lupus familiaris: studied in [Kawka 2007]
Source tissue in Canis lupus familiaris: aorta (thromboxane synthase, prostaglandin cyclase and cyclooxygenase COX-1 are widely distributed throughout normal aortic endothelium) [Kawka 2007]; endothelium [Kawka 2007]

References:
[Shen 1986a] Shen, R.F.; Tai, H.H. Monoclonal antibodies to thromboxane synthase from porcine lung. Production and application to development of a tandem immunoradiometric assay (1986), J. Biol. Chem., 261, 11585-11591.
[Shen 1986b] Shen, R.F.; Tai, H.H. Immunoaffinity purification and characterization of thromboxane synthase from porcine lung (1986), J. Biol. Chem., 261, 11592-11599.
[Yashimoto 1982] Yashimoto, T.; Yamamoto, S. Partial purification and assay of thromboxane A synthase from bovine platelets (1982), Methods Enzymol., 86, 106-109.
[Hall 1981] Hall, E.R.; Tai, H.H. Purification of thromboxane synthetase and evidence of two distinct mechanisms for the formation of 12-L-hydroxy-5,8,10-heptadecatrienoic acid by porcine lung microsomes (1981), Biochim. Biophys. Acta, 665, 498-503.
[Wlodawer 1978] Wlodawer, P.; Hammarstroem, S. Thromboxane synthase from bovine lung - solubilization and partial purification (1978), Biochem. Biophys. Res. Commun., 80, 525-532.
[Yoshimoto 1977] Yoshimoto, T.; Yamamoto, S.; Okuma, M.; Hayaishi, O. Solubilization and resolution of thromboxane synthesizing system from microsomes of bovine blood platelets (1977), J. Biol. Chem., 252, 5871-5874.
[Sone 1996] Sone, H.; Okuda, Y.; Kawakami, Y.; Yamashita, K. Effects of high glucose concentration and a thromboxane synthase inhibitor on the production of thromboxane A2 and prostaglandin I2 and E2 by cultured retinal endothelial cells (1996), Life Sci., 58, 239-243.
[Lee 1995] Lee, S.J.; Konishi, Y.; Yu, D.T.; Miskowski, T.A.; Riviello, C.M.; Macina, O.T.; Frierson, M.R.; Kondo, K.; Sugitani, M.; Suvar, J.C.; Blazejewski, K.M. Discovery of potent cyclic GMP phosphodiesterase inhibitors. 2-Pyridyl- and 2-imidazolylquinazolines possessing cyclic GMP phosphodiesterase and thromboxane synthesis inhibitory activities (1995), J. Med. Chem., 38, 3547-3557.
[Hall 1988] Hall, E.R.; Townsend, G.L.; Tuan, W.M; Venton, D.L. Immobilization of catalytically active thromboxane synthase (1988), Prostaglandins Leukot. Essent. Fatty Acids, 32, 51-56.
[Kamiya 1995] Kamiya, S.; Matsui, H.; Shirahase, H.; Nakamura, S.; Wada, K.; Kanda, M.; Shimaji, H.; Kakeya, N. Thromboxane A2 synthetase inhibitors with histamine H1-blocking activity: synthesis and evaluation of a new series of indole derivatives (1995), Chem. Pharm. Bull., 43, 1692-1695.
[Jones 1990] Jones, D.A.; Fitzpatrick, F.A. "Suicide" inactivation of thromboxane A2 synthase. Characteristics of mechanism-based inactivation with isolated enzyme and intact platelets (1990), J. Biol. Chem., 265, 20166-20171.
[Albuquerque 1995] Albuquerque, M.G.; Rodrigues.C.R.; Bicca de Alencastro, R. Design of new potential 5-lipoxygenase inhibitors. Dual thromboxane synthase inhibitors, and thromboxane A2 receptor antagonists by AM1 (1995), Int. J. Quantum Chem., 22, 181-190.
[Haurand 1992] Haurand, M.; Ullrich, V. Thromboxane synthase and prostacyclin synthase as P-450 enzymes with regard to the mechanisms of PGI2 and TXA2 biosynthesis (1992), Front. Biotransform., 6, 183-199.
[Yagi 2003] Yagi, A.; Kabash, A.; Mizuno, K.; Moustafa, S.M.; Khalifa, T.I.; Tsuji, H. Radical scavenging glycoprotein inhibiting cyclooxygenase-2 and thromboxane A2 synthase from aloe vera gel (2003), Planta Med., 69, 269-271.
[Murakami 2006] Murakami, S.; Nagaya, N.; Itoh, T.; Kataoka, M.; Iwase, T.; Horio, T.; Miyahara, Y.; Sakai, Y.; Kangawa, K.; Kimura, H. Prostacyclin agonist with thromboxane synthase inhibitory activity (ONO-1301) attenuates bleomycin-induced pulmonary fibrosis in mice (2006), Am. J. Physiol., 290, L59-L65.
[Kawka 2007] Kawka, D.W.; Ouellet, M.; Hetu, P.; Singer, I.I.; Riendeau, D. Double-label expression studies of prostacyclin synthase, thromboxane synthase and COX isoforms in normal aortic endothelium (2007), Biochim. Biophys. Acta, 1771, 45-54.
[Wang 2008] Wang, X.; Yin, X.; Schiffer, R.B.; King, S.R.; Stocco, D.M.; Grammas, P. Inhibition of thromboxane A synthase activity enhances steroidogenesis and steroidogenic acute regulatory gene expression in MA-10 mouse leydig cells (2008), Endocrinology, 149, 851-857.
[Lee 2010] Lee, J.J.; Yu, J.Y.; Lee, J.H.; Zhang, W.Y.; Kim, T.J.; Myung, C.S.; Yun, Y.P. The protective effects of paclitaxel on platelet aggregation through the inhibition of thromboxane A2 synthase (2010), Arch. Pharm. Res., 33, 387-394.
[Cyrus 2010] Cyrus, T.; Ding, T.; Pratico, D. Expression of thromboxane synthase, prostacyclin synthase and thromboxane receptor in atherosclerotic lesions: correlation with plaque composition (2010), Atherosclerosis, 208, 376-381.
[Wright 2009] Wright, W.S.; McElhatten, R.M.; Harris, N.R. Expression of thromboxane synthase and the thromboxane-prostanoid receptor in the mouse and rat retina (2009), Exp. Eye Res., 89, 532-537.
[Gabrielsen 2010] Gabrielsen, A.; Qiu, H.; Baeck, M.; Hamberg, M.; Hemdahl, A.L.; Agardh, H.; Folkersen, L.; Swedenborg, J.; Hedin, U.; Paulsson-Berne, G.; Haeggstroem, J.Z.; Hansson, G.K. Thromboxane synthase expression and thromboxane A2 production in the atherosclerotic lesion (2010), J. Mol. Med., 88, 795-806.
[Son 2014] Son, D.J.; Akiba, S.; Hong, J.T.; Yun, Y.P.; Hwang, S.Y.; Park, Y.H.; Lee, S.E. Piperine inhibits the activities of platelet cytosolic phospholipase A2 and thromboxane A2 synthase without affecting cyclooxygenase-1 activity different mechanisms of action are involved in the inhibition of platelet aggregation and macrophage inflammatory response (2014), Nutrients, 6, 3336-3352 .